Bidirectional E-cadherin/catenin–EGFR cross talk in epithelial biology
Merging perspectives: genotype-directed molecular therapy for hereditary diffuse gastric cancer (HDGC) and E-cadherin–EGFR crosstalk. Dandan Li, et al. Clin Transl Med. 2018;7:7. PMC5821620, F1

Bidirectional E-cadherin/catenin–EGFR cross talk in epithelial biology. Protein–protein interaction with the extracellular cadherin-binding domains of E-cadherin inhibits ligand-mediated activation of EGFR signaling (right); loss of E-cadherin–EGFR interaction leads to increased activation of PI3K, c-Src, and MAPK kinase pathway activation and phosphorylation and destabilization of the E-cadherin/catenin complex (left)

Possible Homo sapiens genes, matched automatically to the figure's text: CDH1, CTNNB1, SRC, MTOR
